STRADBP1 (Homo sapiens): relations recorded in Comparative Toxicogenomics Database

STRADBP1 is affected by temozolomide [PMID 31758290].